Piperideine + Pelletierine <=> L-(+)-Anaferine
KEGG reaction R05130

[Equation]
Piperideine + Pelletierine <=> L-(+)-Anaferine

[Compounds]
- Piperideine (C06181, C5H9N)
- Pelletierine (C06182, C8H15NO)
- L-(+)-Anaferine (C06183, C13H24N2O)

[Substrate-product pairs]
- Piperideine / L-(+)-Anaferine (RC01274)
- Pelletierine / L-(+)-Anaferine (RC01275)

[Pathways]
- Tropane, piperidine and pyridine alkaloid biosynthesis (map00960)
- Metabolic pathways (map01100)
- Biosynthesis of secondary metabolites (map01110)

[Comment]
- enzyme not yet characterized
